Regulated operon: yneN
Organism: Bacillus subtilis 168
Source: DBTBS 4.1

Genes
Genes Synonyms Direction Genome position Function COG ID
yneN
+ 1929481..1929993 COG0526OC

Operon evidence: Genome analysis
Reference: Cabrera-Hernandez A, et al. (1999)

Promoters

No Data

Terminator

Terminator sequence Absolute position Position from stop codon Free energy [kcal/mol] Downstream of
AAAAACTGGATCTTGATTAGATTCAGTTTTTTTTATACTCA
     >>>>>>>>     <<<<<<<<
1929979..1929999
-14..6
-9.4
yneN
